EC 1.8.4.8: phosphoadenylyl-sulfate reductase (thioredoxin) (BRENDA)
Synonyms: 3'-Phosphoadenosine 5'-phosphosulfate reductase, 3'-Phosphoadenylylsulfate reductase, 4Fe-4S adenylyl sulfate/phosphoadenylyl sulfate reductase, 5'-adenylylsulfate reductase, Adenosine 3'-phosphate 5'-phosphosulfate reductase, adenosine 5'-phosphosulfate reductase, Adenylyl phosphosulfate reductase, APR, APS reductase, CysH1, PAdoPS reductase, PAPS reductase, PAPS reductase, thioredoxin dependent, PAPS reductase, thioredoxin-dependent, PAPS sulfotransferase, Phospho-adenylylsulfate (PAPS) reductase, Phospho-adenylylsulfate reductase, Reductase, 3'-phosphoadenosine 5'-phosphosulfate, SNR, Thioredoxin: 3'-phospho-adenylylsulfate reductase, Thioredoxin:adenosine 3'-phosphate 5'-phosphosulfate reductase
BRENDA pathways: sulfate reduction
KEGG pathways: Microbial metabolism in diverse environments; Sulfur metabolism
MetaCyc pathways: assimilatory sulfate reduction I; assimilatory sulfate reduction III; assimilatory sulfate reduction IV

Protein:
- Saccharomyces cerevisiae, Escherichia coli, Laccaria bicolor, Laccaria bicolor S238N, Pseudomonas aeruginosa, Mycobacterium tuberculosis [Schwenn 1988, Savage 1997, Montoya 1998, Kopriva 2002, Lillig 1999, Lillig 2003, Mansouri-Bauly 2006, Chung 2009, Bhave 2011, Berndt 2015]
- K12; Escherichia coli [Krone 1991]
- PCC7942; Synechococcus sp., Synechococcus sp. PCC 7942 [Niehaus 1992]
- gene cysH, bispecific enzyme; Bacillus subtilis [Berndt 2004]
- recombinant enzyme; Escherichia coli [Berendt 1995]
- cysH (P17854); Escherichia coli [Chartron 2007]

Reaction and mechanism:
- adenosine 3',5'-bisphosphate + sulfite + thioredoxin disulfide = 3'-phosphoadenylyl sulfate + thioredoxin (from the kinetic data it is concluded that the enzyme follows an ordered mechanism with thioredoxin as the first substrate followed by 5-phosphoadenosine 3-phosphosulfate as the second); Saccharomyces cerevisiae [Schwenn 1988]
- adenosine 3',5'-bisphosphate + sulfite + thioredoxin disulfide = 3'-phosphoadenylyl sulfate + thioredoxin (ping pong type reaction mechanism); Escherichia coli [Lillig 1999]
- adenosine 3',5'-bisphosphate + sulfite + thioredoxin disulfide = 3'-phosphoadenylyl sulfate + thioredoxin (ping pong type reaction mechanism, Cys239 is the active site residue); Escherichia coli [Lillig 2003]
- adenosine 3',5'-bisphosphate + sulfite + thioredoxin disulfide = 3'-phosphoadenylyl sulfate + thioredoxin (special ping-pong mechanism with 5-phosphoadenosine 3-phosphosulfate reacting with the reduced enzyme isomer in a Theorell-Chance mechanism); Escherichia coli [Berendt 1995]

Natural substrates and products:
- enzyme is essential for sulfate assimilation using phosphoadenosine 5'-phosphosulfate, not adenosine 5'-phosphosulfate, phylogenetic comparison of the 2 different groups, overview; Escherichia coli [Kopriva 2002]
- enzyme is involved in sulfate assimilation requiring reduced glutathione and glutaredoxins, redox regulation of the enzyme by glutathione and glutaredoxins, overview; Escherichia coli [Lillig 2003]
- thioredoxin1 and glutaredoxin 1 are essential for sulfate reduction but not for ribonucleotide reduction; Escherichia coli [Lillig 1999]
- 3'-adenylyl-sulfate + thioredoxin -> adenosine 3',5'-bisphosphate + thioredoxin disulfide + sulfite; Bacillus subtilis [Berndt 2004]
- 3'-phosphoadenylyl-sulfate + glutaredoxin -> adenosine 3',5'-bisphosphate + glutaredoxin disulfide + sulfite; Escherichia coli, Bacillus subtilis [Lillig 2003, Berndt 2004]
- 3'-phosphoadenylyl-sulfate + thioredoxin -> adenosine 3',5'-bisphosphate + thioredoxin disulfide + sulfite; Escherichia coli, Bacillus subtilis [Kopriva 2002, Lillig 2003, Berndt 2004]
- 3'-phosphoadenylyl-sulfate + thioredoxin -> adenosine 3',5'-bisphosphate + thioredoxin disulfide + sulfite (enzyme catalyzes the first reductive step in sulfate assimilation); Escherichia coli [Lillig 1999]
- 5-Phosphoadenosine 3-phosphosulfate + reduced thioredoxin -> ? (enzyme is involved in sulfur metabolism); Escherichia coli [Montoya 1998]
- 5-Phosphoadenosine 3-phosphosulfate + reduced thioredoxin -> ? (essential step in the biosynthesis of Cys in E. coli. Blocking of the enzyme inhibits cell growth); Escherichia coli [Savage 1997]

Substrates and products:
- cofactor specificity; Escherichia coli [Lillig 1999]
- the redox potential does not determine specificity nor efficiency of the redoxins as reductant. The efficiency of PAPS reductase with various redoxins correlates strongly to the extent of a negative electric field of the redoxins reaching into the solvent outside the active site, and electrostatic and geometric complementary contact surfaces; Escherichia coli [Berndt 2015]
- thioredoxin I mutant W31A shows no detectable activity, whereas W31F, K36E, and D61N are able to serve as electron donors for the APR-catalyzed reaction but with lower turnover numbers than that exhibited by the wild type thioredoxin I. The Km for thioredoxin mutant R73E is increased by 7.7fold compared with wild type thioredoxin I; Pseudomonas aeruginosa [Chung 2009]
- 3'-phosphoadenylyl sulfate + glutaredoxin 1 <=> adenosine 3',5'-bisphosphate + sulfite + glutaredoxin 1 disulfide; Escherichia coli, Bacillus subtilis [Lillig 1999, Berndt 2004]
- 3'-phosphoadenylyl sulfate + glutaredoxin Grx -> adenosine 3',5'-bisphosphate + sulfite + glutaredoxin Grx disulfide (poplar glutaredoxin, 33% of the activity with thioredoxin Trx1); Escherichia coli [Berndt 2015]
- 3'-phosphoadenylyl sulfate + glutaredoxin Grx1 -> adenosine 3',5'-bisphosphate + sulfite + glutaredoxin Grx1 disulfide (Escherichia coli glutaredoxin, 70% of the activity with thioredoxin Trx1); Escherichia coli [Berndt 2015]
- 3'-phosphoadenylyl sulfate + glutaredoxin mutant 1C14S <=> adenosine 3',5'-bisphosphate + sulfite + glutaredoxin mutant 1C14S disulfide; Escherichia coli [Lillig 1999]
- 3'-phosphoadenylyl sulfate + thioredoxin 1 <=> adenosine 3',5'-bisphosphate + sulfite + thioredoxin 1 disulfide; Escherichia coli, Bacillus subtilis [Lillig 1999, Berndt 2004]
- 3'-phosphoadenylyl sulfate + thioredoxin 2 <=> adenosine 3',5'-bisphosphate + sulfite + thioredoxin 2 disulfide; Escherichia coli [Lillig 1999]
- 3'-phosphoadenylyl sulfate + thioredoxin <=> adenosine 3',5'-bisphosphate + sulfite + thioredoxin disulfide (thioredoxin from Escherichia coli); Saccharomyces cerevisiae [Schwenn 1988]
- 3'-phosphoadenylyl sulfate + thioredoxin <=> adenosine 3',5'-bisphosphate + sulfite + thioredoxin disulfide (thioredoxin from Saccharomyces cerevisiae); Saccharomyces cerevisiae [Schwenn 1988]
- 3'-phosphoadenylyl sulfate + thioredoxin hTrx1 -> adenosine 3',5'-bisphosphate + sulfite + thioredoxin hTrx1 disulfide (human thioredoxin, 59% of the activity with thioredoxin Trx1); Escherichia coli [Berndt 2015]
- 3'-phosphoadenylyl sulfate + thioredoxin Trx1 -> adenosine 3',5'-bisphosphate + sulfite + thioredoxin Trx1 disulfide (Escherichia coli thioredoxin); Escherichia coli [Berndt 2015]
- 3'-phosphoadenylyl sulfate + thioredoxin Trx2 -> adenosine 3',5'-bisphosphate + sulfite + thioredoxin Trx2 disulfide (Escherichia coli thioredoxin, 38% of the activity with thioredoxin Trx1); Escherichia coli [Berndt 2015]
- 3'-phosphoadenylyl sulfate + thioredoxin TrxH1 -> adenosine 3',5'-bisphosphate + sulfite + thioredoxin TrxH1 disulfide (Arabidopsis thaliana thioredoxin, 18% of the activity with thioredoxin Trx1); Escherichia coli [Berndt 2015]
- 3'-phosphoadenylyl sulfate + thioredoxin TrxH2 -> adenosine 3',5'-bisphosphate + sulfite + thioredoxin TrxH2 disulfide (Arabidopsis thaliana thioredoxin, 23% of the activity with thioredoxin Trx1); Escherichia coli [Berndt 2015]
- 3'-phosphoadenylyl sulfate + thioredoxin TrxH3 -> adenosine 3',5'-bisphosphate + sulfite + thioredoxin TrxH3 disulfide (Arabidopsis thaliana thioredoxin, 154% of the activity with thioredoxin Trx1); Escherichia coli [Berndt 2015]
- 3'-phosphoadenylyl sulfate + thioredoxin TrxH4 -> adenosine 3',5'-bisphosphate + sulfite + thioredoxin TrxH4 disulfide (Arabidopsis thaliana thioredoxin, 45% of the activity with thioredoxin Trx1); Escherichia coli [Berndt 2015]
- 3'-phosphoadenylyl-sulfate + glutaredoxin -> adenosine 3',5'-bisphosphate + glutaredoxin disulfide + sulfite; Escherichia coli [Lillig 1999]
- 3'-phosphoadenylyl-sulfate + thioredoxin -> adenosine 3',5'-bisphosphate + thioredoxin disulfide + sulfite; Escherichia coli [Lillig 1999]
- 3'-phosphoadenylyl-sulfate + thioredoxin -> adenosine 3',5'-bisphosphate + thioredoxin disulfide + sulfite (thioredoxin m from spinach); Escherichia coli [Kopriva 2002]
- 5-Phosphoadenosine 3-phosphosulfate + reduced thioredoxin -> adenosine-3',5'-bisphosphate + oxidized thioredoxin + sulfite; Saccharomyces cerevisiae, Escherichia coli, Synechococcus sp., Synechococcus sp. PCC 7942 [Schwenn 1988, Savage 1997, Montoya 1998, Berendt 1995, Niehaus 1992]
- adenosine 5'-phosphosulfate + thioredoxin -> AMP + sulfite + oxidized thioredoxin; Mycobacterium tuberculosis [Bhave 2011]
- adenosine 5'-phosphosulfate + thioredoxin I -> AMP + sulfite + oxidized thioredoxin I; Pseudomonas aeruginosa [Chung 2009]

Cofactors:
- 4Fe-4S-center (the enzyme harbors a [4Fe-4S]2+ cluster); Mycobacterium tuberculosis [Bhave 2011]
- glutaredoxin; Escherichia coli [Lillig 2003]
- glutaredoxin (glutaredoxin 1 variant); Bacillus subtilis [Berndt 2004]
- glutaredoxin (in vitro, variant Grx1 is active similar to the thioredoxins, while Grx2 and Grx3 are not active, and a mutant form Grx1C14S is a poor cofactor); Escherichia coli [Lillig 1999]
- thioredoxin; Escherichia coli [Kopriva 2002, Lillig 2003]
- thioredoxin (2 variants Trx1 and Trx2, equally active); Escherichia coli [Lillig 1999]
- thioredoxin (dependent on); Pseudomonas aeruginosa [Chung 2009]
- thioredoxin (thioredoxin 1 variant); Bacillus subtilis [Berndt 2004]

Metals and ions:
- enzyme contains no iron; Escherichia coli [Kopriva 2002]
- Fe (iron-sulfur protein, each mole of protein contains 3.3 mol of Fe); Mycobacterium tuberculosis [Bhave 2011]
- Iron (the enzyme contains a [4Fe-4S] cluster per subunit, absolutely required for activity, constitution is altered in presence of oxygen, activity is restored after decomposition and reassembly); Bacillus subtilis [Berndt 2004]

Activators (+):
- The activity of 3'-phosphoadenosine 5'-phosphosulfate reductase is increased by sulfur starvation; Laccaria bicolor [Mansouri-Bauly 2006]
- glutaredoxin (required, reverses enzyme inhibition by oxidized glutathione, glutathione together with glutaredoxin exhibits regulatory function in vivo); Escherichia coli [Lillig 2003]

Inhibitors (-):
- adenosine 3',5'-bisphosphate (competitive with respect to 5-phosphoadenosine 3-phosphosulfate); Escherichia coli [Berendt 1995]
- glutathione (0.002 to 0.6 mM); Laccaria bicolor [Mansouri-Bauly 2006]
- N-(Iodoacetyl-aminoethyl)-5-N'-naphthylamin-1-sulfonic acid; Escherichia coli [Berendt 1995]
- N-bromosuccinimide; Escherichia coli [Berendt 1995]
- oxidized glutathione (reversible inhibition, forms mixed disulfides with the enzymes active site residue Cys239, inactivation kinetics, inhibition is reversible by glutaredoxin, not by DTT, glutaredoxin together with glutathione exhibits regulatory function in vivo); Escherichia coli [Lillig 2003]
- p-chloromercuribenzoate; Escherichia coli [Berendt 1995]

KM:
- kinetics; Escherichia coli [Lillig 1999]
- 0.0006 mM for thioredoxin; Saccharomyces cerevisiae [Schwenn 1988]
- 0.0014 mM for thioredoxin; Saccharomyces cerevisiae [Schwenn 1988]
- 0.0064 mM for 3'-phosphoadenylyl-sulfate (recombinant enzyme, pH 8.0, with thioredoxin 1); Bacillus subtilis [Berndt 2004]
- 0.0072 mM for glutaredoxin mutant 1C14S (pH 8.0); Escherichia coli [Lillig 1999]
- 0.01 mM for 5-Phosphoadenosine 3-phosphosulfate; Escherichia coli [Berendt 1995]
- 0.01 mM for thioredoxin I (wild type enzyme, at 20°C in 10 mM phosphate buffer (pH 7.5) containing 100 mM Na2SO4); Pseudomonas aeruginosa [Chung 2009]
- 0.0107 mM for 3'-phosphoadenylyl-sulfate (recombinant enzyme, pH 8.0, with glutaredoxin 1); Bacillus subtilis [Berndt 2004]
- 0.0137 mM for thioredoxin 1 (pH 8.0); Escherichia coli [Lillig 1999]
- 0.0137 mM for thioredoxin Trx1 (pH 8.0, temperature not specified in the publication); Escherichia coli [Berndt 2015]
- 0.0149 mM for glutaredoxin 1 (pH 8.0); Escherichia coli [Lillig 1999]
- 0.0149 mM for glutaredoxin Grx1 (pH 8.0, temperature not specified in the publication); Escherichia coli [Berndt 2015]
- 0.0178 mM for thioredoxin TrxH3 (pH 8.0, temperature not specified in the publication); Escherichia coli [Berndt 2015]
- 0.019 mM for 5-Phosphoadenosine 3-phosphosulfate (with thioredoxin from Saccharomyces cerevisiae as cosubstrate); Saccharomyces cerevisiae [Schwenn 1988]
- 0.021 mM for 5-Phosphoadenosine 3-phosphosulfate (with thioredoxin from E. coli as cosubstrate); Saccharomyces cerevisiae [Schwenn 1988]
- 0.0225 mM for 3'-phosphoadenylyl-sulfate (with cofactors Trx1, Trx2, or Grx1, pH 8.0); Escherichia coli [Lillig 1999]
- 0.0225 mM for glutaredoxin 1 (recombinant enzyme, pH 8.0, with substrate 3'-adenylyl-sulfate); Bacillus subtilis [Berndt 2004]
- 0.023 mM for reduced thioredoxin; Escherichia coli [Berendt 1995]
- 0.0261 mM for thioredoxin TrxH4 (pH 8.0, temperature not specified in the publication); Escherichia coli [Berndt 2015]
- 0.0287 mM for 3'-phosphoadenylyl sulfate (recombinant enzyme, pH 8.0, with thioredoxin 1); Bacillus subtilis [Berndt 2004]
- 0.0342 mM for thioredoxin 2 (pH 8.0); Escherichia coli [Lillig 1999]
- 0.0342 mM for thioredoxin Trx2 (pH 8.0, temperature not specified in the publication); Escherichia coli [Berndt 2015]
- 0.0431 mM for thioredoxin TrxH2 (pH 8.0, temperature not specified in the publication); Escherichia coli [Berndt 2015]
- 0.0543 mM for thioredoxin 1 (recombinant enzyme, pH 8.0, with substrate 3'-adenylyl-sulfate); Bacillus subtilis [Berndt 2004]
- 0.059 mM for thioredoxin TrxH1 (pH 8.0, temperature not specified in the publication); Escherichia coli [Berndt 2015]
- 0.0606 mM for glutaredoxin 1 (recombinant enzyme, pH 8.0, with substrate 3'-phosphoadenylyl-sulfate); Bacillus subtilis [Berndt 2004]
- 0.0637 mM for glutaredoxin Grx (pH 8.0, temperature not specified in the publication); Escherichia coli [Berndt 2015]
- 0.0675 mM for thioredoxin 1 (recombinant enzyme, pH 8.0, with substrate 3'-phosphoadenylyl-sulfate); Bacillus subtilis [Berndt 2004]
- 0.0681 mM for thioredoxin hTrx1 (pH 8.0, temperature not specified in the publication); Escherichia coli [Berndt 2015]
- 0.1054 mM for 3'-phosphoadenylyl sulfate (recombinant enzyme, pH 8.0, with glutaredoxin 1); Bacillus subtilis [Berndt 2004]

kcat:
- 0.146 s-1 for glutaredoxin 1 (recombinant enzyme, pH 8.0, with substrate 3'-adenylyl-sulfate); Bacillus subtilis [Berndt 2004]
- 0.149 s-1 for 3'-phosphoadenylyl sulfate (recombinant enzyme, pH 8.0, with thioredoxin 1); Bacillus subtilis [Berndt 2004]
- 0.172 s-1 for 3'-phosphoadenylyl-sulfate (recombinant enzyme, pH 8.0, with thioredoxin 1); Bacillus subtilis [Berndt 2004]
- 0.174 s-1 for thioredoxin 1 (recombinant enzyme, pH 8.0, with substrate 3'-adenylyl-sulfate); Bacillus subtilis [Berndt 2004]
- 0.219 s-1 for thioredoxin 1 (recombinant enzyme, pH 8.0, with substrate 3'-phosphoadenylyl-sulfate); Bacillus subtilis [Berndt 2004]
- 0.335 s-1 for 3'-phosphoadenylyl sulfate (recombinant enzyme, pH 8.0, with glutaredoxin 1); Bacillus subtilis [Berndt 2004]
- 0.382 s-1 for 3'-phosphoadenylyl-sulfate (recombinant enzyme, pH 8.0, with glutaredoxin 1); Bacillus subtilis [Berndt 2004]
- 0.421 s-1 for glutaredoxin 1 (recombinant enzyme, pH 8.0, with substrate 3'-phosphoadenylyl-sulfate); Bacillus subtilis [Berndt 2004]
- 3.5 s-1 for 3'-phosphoadenylyl-sulfate (pH 9.2-9.3, 35°C); Escherichia coli [Lillig 1999]

kcat/KM:
- 0.04 mM-1 s-1 for adenosine 5'-phosphosulfate (mutant enzyme K144A, at 30°C in 100 mM bis-Tris propane buffer, pH 7.5); Mycobacterium tuberculosis [Bhave 2011]
- 2500 mM-1 s-1 for adenosine 5'-phosphosulfate (wild type enzyme, at 30°C in 100 mM bis-Tris propane buffer, pH 7.5); Mycobacterium tuberculosis [Bhave 2011]

Specific activity:
- cofactor specificity; Escherichia coli [Lillig 1999]
- 44.13 µmol/min/mg; Saccharomyces cerevisiae [Schwenn 1988]
- 99 µmol/min/mg; Escherichia coli [Berendt 1995]

Variants:
- a mutant lacking glutathione reductase and glutaredoxins does barely grow on sulfate, strains containing a mutant C9S/C12S glutaredoxin grow poorly; Escherichia coli [Lillig 2003]
- C239S (mutant enzymes Cys239Ser and Tyr209Phe are inactive); Escherichia coli [Berendt 1995]
- K144A; the mutation causes a 63000fold increase of kcat/KM and decreases the value of kmax by 270fold. Relative to the wild type enzyme, the affinity of adenosine 5-phosphosulfate for K144A is decreased by 400fold [Bhave 2011]
- Mycobacterium tuberculosis [Bhave 2011]
- Q160L (mutant enzyme Gln160Leu is as active as the wild-type enzyme); Escherichia coli [Berendt 1995]
- Y209F (mutant enzymes Cys239Ser and Tyr209Phe are inactive); Escherichia coli [Berendt 1995]

Subunits:
- x * 22635, calculation from nucleotide sequence; Synechococcus sp. [Niehaus 1992]
- x * 30634.4, recombinant enzyme, mass spectrometry; Escherichia coli [Lillig 1999]
- dimer (2 * 27000, SDS-PAGE); Bacillus subtilis [Berndt 2004]
- dimer (2 * 27927, calculation from nucleotide sequence); Escherichia coli [Krone 1991]
- dimer (homodimer, each monomer consisting of a six-stranded beta-sheet surrounded by alpha-helices, crystallographic date); Escherichia coli [Savage 1997]

Molecular weight:
- 22635 Da (x * 22635, calculation from nucleotide sequence); Synechococcus sp. [Niehaus 1992]
- 27000 Da (2 * 27000, SDS-PAGE); Bacillus subtilis [Berndt 2004]
- 27927 Da (2 * 27927, calculation from nucleotide sequence); Escherichia coli [Krone 1991]
- 44000 Da (reduction of the enzyme by dithiothreitol results in a shift of the apparent MW to 62000 without formation of an enzyme-thioredoxin complex, HPLC gel filtration); Escherichia coli [Krone 1991]

pH optimum:
- 8 (assay at); Escherichia coli, Bacillus subtilis [Lillig 2003, Berndt 2004]
- 9.2-9.3; Escherichia coli [Lillig 1999]

Temperature optimum:
- 30 °C (assay at); Escherichia coli [Lillig 2003]
- 35 °C; Escherichia coli [Lillig 1999]

Stability:
- activity is lost upon exposure to air or upon dilution; Bacillus subtilis [Berndt 2004]

Oxidation stability:
- activity is lost upon exposure to air; Bacillus subtilis [Berndt 2004]

Crystal structure:
- crystal structure at 2.0 A. The enzyme shows striking similarity to the structure of the ATP pyrophosphatase domain of GMP synthetase, indicating that both enzyme families have evolved from a common ancestral nucleotide-binding fold; Escherichia coli [Savage 1997]
- crystal structure of Escherichia coli 3'-phosphoadenosine-5'-phosphosulfate reductase in complex with Escherichia coli thioredoxin 1 determined to 3.0 A resolution, crystals are grown by vapor diffusion in sitting drops; Escherichia coli [Chartron 2007]

Cloning:
- DNA and amino acid sequence determination and analysis, phylogenetic analysis, overexpression in strain BL21(DE3) as His-tagged protein; Escherichia coli [Kopriva 2002]
- expressed in Escherichia coli BL21(DE3) cells; Mycobacterium tuberculosis [Bhave 2011]
- expression in strain BL21(DE3) as His10-tagged protein; Escherichia coli [Lillig 1999]
- gene cysH, expression in Escherichia coli strain BL21(DE3); Bacillus subtilis [Berndt 2004]
- overexpression in strain BL21(DE3); Escherichia coli [Lillig 2003]

Purification:
- HiTrap chelating column chromatography and Superdex 200 gel filtration; Mycobacterium tuberculosis [Bhave 2011]
- recombinant enzyme from strain BL21(DE3); Escherichia coli [Lillig 2003]
- recombinant His-tagged enzyme from strain BL21(DE3) by nickel affinity chromatography; Escherichia coli [Kopriva 2002]
- recombinant His10-tagged enzyme from strain BL21(DE3) by chelate affinity chromatography; Escherichia coli [Lillig 1999]

Application:
- medicine (in Mycobacterium tuberculosis, APR is a validated target against the latent phase of infection); Mycobacterium tuberculosis [Bhave 2011]

Names used:
- 3'-Phosphoadenosine 5'-phosphosulfate reductase; Laccaria bicolor [Mansouri-Bauly 2006]
- 3'-Phosphoadenylylsulfate reductase; Escherichia coli [Kopriva 2002, Lillig 1999, Lillig 2003]
- 4Fe-4S adenylyl sulfate/phosphoadenylyl sulfate reductase; Bacillus subtilis [Berndt 2004]
- 5'-adenylylsulfate reductase; Pseudomonas aeruginosa [Chung 2009]
- adenosine 5'-phosphosulfate reductase; Mycobacterium tuberculosis [Bhave 2011]
- APR; Pseudomonas aeruginosa, Mycobacterium tuberculosis [Chung 2009, Bhave 2011]
- APS reductase; Pseudomonas aeruginosa, Mycobacterium tuberculosis [Chung 2009, Bhave 2011]
- CysH1; Bacillus subtilis [Berndt 2004]
- PAPS reductase; Escherichia coli [Kopriva 2002, Lillig 1999, Lillig 2003, Chartron 2007, Berndt 2015]
- SNR; Bacillus subtilis [Berndt 2004]

References:
[Schwenn 1988] Schwenn, J.D.; Krone, F.A.; Husmann, K. Yeast PAPS reductase: properties and requirements of the purified enzyme (1988), Arch. Microbiol., 150, 313-319.
[Savage 1997] Savage, H.; Montoya, G.; Svensson, C.; Schwenn, J.D.; Sinning, I. Crystal structure of phosphoadenylyl sulphate (PAPS) reductase: a new family of adenine nucleotide alpha hydrolases (1997), Structure, 5, 895-906.
[Montoya 1998] Montoya, G.; Svensson, C.; Savage, H.; Schwenn, J.D.; Sinning, I. Crystallization and preliminary X-ray diffraction studies of phospho-adenylylsulfate (PAPS) reductase from E. coli (1998), Acta Crystallogr. Sect. D, 54, 281-283.
[Berendt 1995] Berendt, U.; Haverkamp, T.; Prior, A.; Schwenn, J.D. Reaction mechanism of thioredoxin:3'-phospho-adenylylsulfate reductase investigated by site-directed mutagenesis (1995), Eur. J. Biochem., 233, 347-356.
[Niehaus 1992] Niehaus, A.; Gisselmann, G.; Schwenn, J.D. Primary structure of Synechococcus PCC 7942 PAPS reductase gene (1992), Plant Mol. Biol., 20, 1179-1183.
[Krone 1991] Krone, A.; Westphal, G.; Schwenn, J.D. Characterisation of the gene cysH and of its product phospho-adenylylsulphate reductase from Escherichia coli (1991), Mol. Gen. Genet., 225, 314-319.
[Kopriva 2002] Kopriva, S.; Buchert, T.; Fritz, G.; Suter, M.; Benda, R.; Schunemann, V.; Koprivova, A.; Schurmann, P.; Trautwein, A.X.; Kroneck, P.M.H.; Brunold, C. The presence of an iron-sulfur cluster in adenosine 5'-phosphosulfate reductase separates organisms utilizing adenosine 5'-phosphosulfate and phosphoadenosine 5'-phosphosulfate for sulfate assimilation (2002), J. Biol. Chem., 277, 21786-21791.
[Lillig 1999] Lillig, C.H.; Prior, A.; Schwenn, J.D.; Aslund, F.; Ritz, D.; Vlamis-Gardikas, A.; Holmgren, A. New thioredoxins and glutaredoxins as electron donors of 3'-phosphoadenylylsulfate reductase (1999), J. Biol. Chem., 274, 7695-7698.
[Lillig 2003] Lillig, C.H.; Potamitou, A.; Schwenn, J.D.; Vlamis-Gardikas, A.; Holmgren, A. Redox regulation of 3'-phosphoadenylylsulfate reductase from Escherichia coli by glutathione and glutaredoxins (2003), J. Biol. Chem., 278, 22325-22330.
[Berndt 2004] Berndt, C.; Lillig, C.H.; Wollenberg, M.; Bill, E.; Mansilla, M.C.; de Mendoza, D.; Seidler, A.; Schwenn, J.D. Characterization and reconstitution of a 4Fe-4S adenylyl sulfate/phosphoadenylyl sulfate reductase from Bacillus subtilis (2004), J. Biol. Chem., 279, 7850-7855.
[Mansouri-Bauly 2006] Mansouri-Bauly, H.; Kruse, J.; Sykorova, Z.; Scheerer, U.; Kopriva, S. Sulfur uptake in the ectomycorrhizal fungus Laccaria bicolor S238N (2006), Mycorrhiza, 16, 421-427.
[Chartron 2007] Chartron, J.; Shiau, C.; Stout, C.D.; Carroll, K.S. 3-Phosphoadenosine-5-phosphosulfate reductase in complex with thioredoxin: a structural snapshot in the catalytic cycle (2007), Biochemistry, 46, 3942-3951.
[Chung 2009] Chung, J.S.; Noguera-Mazon, V.; Lancelin, J.M.; Kim, S.K.; Hirasawa, M.; Hologne, M.; Leustek, T.; Knaff, D.B. Interaction domain on thioredoxin for Pseudomonas aeruginosa 5'-adenylylsulfate reductase (2009), J. Biol. Chem., 284, 31181-31189.
[Bhave 2011] Bhave, D.P.; Hong, J.A.; Lee, M.; Jang, W.; Krebs, C.; Carroll, K.S. Spectroscopic studies on the [4Fe-4S] cluster in adenosine 5-phosphosulfate reductase from Mycobacterium tuberculosis (2011), J. Biol. Chem., 286, 1216-1226.
[Berndt 2015] Berndt, C.; Schwenn, J.; Lillig, C. The specificity of thioredoxins and glutaredoxins is determined by electrostatic and geometric complementarity (2015), Chem. Sci., 6, 7049-7058 .